H2BC14 (histone cluster 1, H2bm)
Signalling relations curated in SPIKE. Organism: Homo sapiens.

Member of: H2B (family)
Interacts with: TAF1 (IP) [PMID 16713569]